Regulon: T-box(Asn) regulon
Species: Staphylococcus saprophyticus subsp. saprophyticus ATCC 15305
Database: RegPrecise 3
Biological process: Amino acid metabolism
Effector: Asn-tRNA
Regulator family: RF00230
Regulog: T-box(Asn) - Staphylococcaceae
Regulator type: RNA regulatory element
Size: 2 genes in 1 operons
Method: comparative genomics reconstruction; positions are relative to the first gene's start codon

Regulated operons:
- hisS-aspS. Element: TATAACACAAGAACA... at -172 (score 54.2). Genes: hisS (SSP1128): Histidyl-tRNA synthetase (EC 6.1.1.21); aspS (SSP1129): Aspartyl-tRNA synthetase (EC 6.1.1.12).
